Pathway figure: A) Schematic diagram of the pentose phosphate pathway depicting the role of NADPH in detoxification of H2O2
Paper: Conversion of d-ribulose 5-phosphate to d-xylulose 5-phosphate: new insights from structural and biochemical studies on human RPE. Wenguang Liang, et al. FASEB J. 2011 Feb;25(2):497-504. PMC6188353, F1

Caption: A) Schematic diagram of the pentose phosphate pathway depicting the role of NADPH in detoxification of H2O2. The pathway produces precursors for the synthesis of nucleic acids, aromatic amino acids, and energy via the glycolytic pathway. B) Reaction catalyzed by RPE. RPE, ribulose 5-phosphate 3-epimerase; RPI, ribose 5-phosphate isomerase; TK, transketolase; TA, transaldolase.
